Organism: Homo sapiens
Source: CORUM
Purification: tandem affinity purification
Reference: PMID 14743216

Subunits (10):
- CHUK (component of inhibitor of nuclear factor kappa B kinase complex): Inhibitor of nuclear factor kappa-B kinase subunit alpha
- FBXW7 (F-box and WD repeat domain containing 7): F-box/WD repeat-containing protein 7
- IKBKB (inhibitor of nuclear factor kappa B kinase subunit beta): Inhibitor of nuclear factor kappa-B kinase subunit beta
- IKBKG (inhibitor of nuclear factor kappa B kinase regulatory subunit gamma): NF-kappa-B essential modulator
- MAP3K14 (mitogen-activated protein kinase kinase kinase 14): Mitogen-activated protein kinase kinase kinase 14
- NFKB2 (nuclear factor kappa B subunit 2): Nuclear factor NF-kappa-B p100 subunit
- REL (REL proto-oncogene, NF-kB subunit): Proto-oncogene c-Rel
- RELA (RELA proto-oncogene, NF-kB subunit): Transcription factor p65
- SEC16A (SEC16 homolog A, endoplasmic reticulum export factor): Protein transport protein Sec16A
- USP2 (ubiquitin specific peptidase 2): Ubiquitin carboxyl-terminal hydrolase 2

Complex: TNF-alpha/NF-kappa B signaling complex (SEC16A, CHUK, IKBKB, NFKB2, REL, IKBKG, MAP3K14, RELA, FBXW7, USP2)
Functions: cytokine activity; canonical NF-kappaB signal transduction
